# Carboxybiotinyl-[protein]
KEGG compound C18047

[Properties]
- Formula: C18H26N5O6SR2

[Reactions]
- Malonyl-[acyl-carrier protein] + Biotinyl-[protein] <=> Acetyl-[acyl-carrier protein] + Carboxybiotinyl-[protein] (R08936, EC 2.1.3.10)
- Carboxybiotinyl-[protein] + H+ <=> Biotinyl-[protein] + CO2 (R09509, EC 7.2.4.1)

[Comment]
- Generic compound in reaction hierarchy

[Cross-references]
- PubChem: 96024267
- ChEBI: 81473
